# omega-amidase
EC 3.5.1.3
Class: Hydrolases > Acting on carbon-nitrogen bonds, other than peptide bonds > In linear amides
Systematic name: omega-amidodicarboxylate amidohydrolase
Also called: alpha-keto acid-omega-amidase

## Reaction
a monoamide of a dicarboxylate + H2O = a dicarboxylate + NH3

## Reactions in KEGG
Amide + H2O <=> Carboxylate + Ammonia (R06134)
2-Oxoglutaramate + H2O <=> 2-Oxoglutarate + Ammonia (R00269)
2-Oxosuccinamate + H2O <=> Oxaloacetate + Ammonia (R00348)
Monoamide of dicarboxylate + H2O <=> Dicarboxylate + Ammonia (R03804)

## Substrates
monoamide of dicarboxylate; H2O

## Products
dicarboxylate; NH3

## Pathways
Alanine, aspartate and glutamate metabolism (map00250)
Metabolic pathways (map01100)

## Comment
Acts on glutaramate, succinamate and their 2-oxo derivatives.

## Orthologs
omega-amidase (NIT2, yafV, K13566): human NIT2; budding yeast NIT3; Arabidopsis AT5G12040; E. coli yafV

## History
EC 3.5.1.3 created 1961

## References
MEISTER A et al. Hydrolysis and transfer reactions catalyzed by omega-amidase preparations. J Biol Chem 215:441-60 (1955) PMID:14392177
MEISTER A et al. Enzymatic synthesis of L-pipecolic acid and L-proline. J Biol Chem 229:789-800 (1957) PMID:13502341
